Regulator: EIF2AK1
Type: protein
Organism: Homo sapiens
Identifier: Q9BQI3
Protein name: Eukaryotic translation initiation factor 2-alpha kinase 1

Targets:
EIF2AK1 up-regulates EIF2S1 by phosphorylation at Ser49. PMID 10563826, PMID 3352609
EIF2AK1 down-regulates EIF2S1 by phosphorylation at Ser52. PMID 11041858, PMID 3352609
EIF2AK1 down-regulates the activity of EIF2S1 by phosphorylation. PMID 24714526
EIF2AK1 represses the expression of HBA1 by transcriptional regulation (indirect). PMID 19946423
EIF2AK1 represses the expression of HBB by transcriptional regulation (indirect). PMID 19946423